MNXR173081: 1-O-sinapoyl-beta-D-glucose:1-O-sinapoyl-beta-D-glucose 1-O-sinapoyltransferase

Reaction: alpha-D-glucose + 1,2-di-O-sinapoyl beta-D-glucose = 2 1-O-(trans-sinapoyl)-beta-D-glucose
Mass and charge balanced.
Compounds:
- alpha-D-glucose (MNXM1105027; chebi:17925), C6H12O6, charge 0, SMILES OC[C@H]1O[C@H](O)[C@H](O)[C@@H](O)[C@@H]1O
- 1,2-di-O-sinapoyl beta-D-glucose (MNXM4216; chebi:27993), C28H32O14, charge 0, SMILES COC1=CC(/C=C/C(=O)O[C@@H]2O[C@H](CO)[C@@H](O)[C@H](O)[C@H]2OC(=O)/C=C/C2=CC(OC)=C(O)C(OC)=C2)=CC(OC)=C1O
- 1-O-(trans-sinapoyl)-beta-D-glucose (MNXM1106720; chebi:16546), C17H22O10, charge 0, SMILES COC1=CC(/C=C/C(=O)O[C@@H]2O[C@H](CO)[C@@H](O)[C@H](O)[C@H]2O)=CC(OC)=C1O
EC numbers: 2.3.1.103 (sinapoylglucose--sinapoylglucose O-sinapoyltransferase)

The same reaction in each source database:
- ModelSEED rxn15015 (1-O-sinapoyl-beta-D-glucose:1-O-sinapoyl-beta-D-glucose 1-O-sinapoyltransferase; 1-O-(4-hydroxy-3,5-dimethoxycinnamoyl)-beta-D-glucoside:1-O-(4-hydroxy-3,5-dimethoxycinnamoyl-beta-D-glucoside 1-O-sinapoyltransferase; R00063): 2 1-O-Sinapoyl-beta-D-glucose = 1,2-Bis-O-sinapoyl-beta-D-glucoside + alpha-D-Glucose
